Ligand: BADGE
Type: synthetic organic

Targets:
- Peroxisome proliferator-activated receptor-γ [PPARG] (agonist, full agonist; pKd 4.0; human; PMID 11030710, 10636887)
- Peroxisome proliferator-activated receptor-γ [PPARG] (antagonist, selective; pKi 4.0; human; PMID 10636887)